Regulated entity: RNF123
Type: protein
Organism: Homo sapiens
Identifier: Q5XPI4
Protein name: E3 ubiquitin-protein ligase RNF123

Curated causal relations that act on it:
- Ub:E2 (complex: E2 conjugating enzyme, Ubiquitin) up-regulates the activity of RNF123 by ubiquitination.
  Evidence (PMID 34199813; Homo sapiens): The ubiquitination process is mediated sequentially by three classes of enzymes consisting of a Ub-activating enzyme E1, a Ub-conjugating enzyme E2, and a Ub ligase E3. Ub is first activated by E1 in an adenosine 5′-triphosphate (ATP)-dependent manner t